Prorp (MGI:MGI:1913382)
Organism: Mus musculus
Type: Gene Ontology causal activity model

Other statements:
- Prorp (located in mitochondrial nucleoid) [PMID 24703694]
- Prorp (located in mitochondrion) [PMID 24703694]